# VPS13B
Type: protein
Organism: Homo sapiens
Identifier: Q7Z7G8
Protein name: Intermembrane lipid transfer protein VPS13B

Curated causal relations that act on it:
RAB6A (Ras-related protein Rab-6A) up-regulates the activity of VPS13B by binding.
  Evidence (PMID 25492866; Rattus norvegicus, pyramidal neuron): Cohen syndrome-associated protein COH1 physically and functionally interacts with the small GTPase RAB6 at the Golgi complex and directs neurite outgrowth. We show that COH1 forms a physical and functional complex with RAB6. Our results point to a role of COH1 as a RAB6 effector protein. Depletion of COH1 leads to decreased neurite outgrowth in cultured primary hippocampal neurons. These results establish a critical role for RAB6-dependent function of COH1 in neuritogenesis by regulating Golgi complex organization.

RAB6B (Ras-related protein Rab-6B) up-regulates the activity of VPS13B by binding.
  Evidence (PMID 25492866; Rattus norvegicus, pyramidal neuron): Cohen syndrome-associated protein COH1 physically and functionally interacts with the small GTPase RAB6 at the Golgi complex and directs neurite outgrowth. We show that COH1 forms a physical and functional complex with RAB6. Our results point to a role of COH1 as a RAB6 effector protein. Depletion of COH1 leads to decreased neurite outgrowth in cultured primary hippocampal neurons. These results establish a critical role for RAB6-dependent function of COH1 in neuritogenesis by regulating Golgi complex organization.

RAB6C (Ras-related protein Rab-6C) up-regulates the activity of VPS13B by binding.
  Evidence (PMID 25492866; Rattus norvegicus, pyramidal neuron): Cohen syndrome-associated protein COH1 physically and functionally interacts with the small GTPase RAB6 at the Golgi complex and directs neurite outgrowth. We show that COH1 forms a physical and functional complex with RAB6. Our results point to a role of COH1 as a RAB6 effector protein. Depletion of COH1 leads to decreased neurite outgrowth in cultured primary hippocampal neurons. These results establish a critical role for RAB6-dependent function of COH1 in neuritogenesis by regulating Golgi complex organization. COH1 Interacts with All Three Mammalian RAB6 Homologues

RAB6A (Ras-related protein Rab-6A) down-regulates the activity of VPS13B by binding.
  Evidence (PMID 25492866; Homo sapiens, HEK-293 cell): Cohen syndrome-associated protein COH1 physically and functionally interacts with the small GTPase RAB6 at the Golgi complex and directs neurite outgrowth. COH1 Golgi Localization Is Mediated by Active RAB6 . COH1 Interacts with All Three Mammalian RAB6 Homologues

RAB6B (Ras-related protein Rab-6B) down-regulates the activity of VPS13B by binding.
  Evidence (PMID 25492866; Homo sapiens, HEK-293 cell): Cohen syndrome-associated protein COH1 physically and functionally interacts with the small GTPase RAB6 at the Golgi complex and directs neurite outgrowth. COH1 Golgi Localization Is Mediated by Active RAB6 . COH1 Interacts with All Three Mammalian RAB6 Homologues

RAB6C (Ras-related protein Rab-6C) down-regulates the activity of VPS13B by binding.
  Evidence (PMID 25492866; Homo sapiens, HEK-293 cell): Cohen syndrome-associated protein COH1 physically and functionally interacts with the small GTPase RAB6 at the Golgi complex and directs neurite outgrowth. COH1 Golgi Localization Is Mediated by Active RAB6 . COH1 Interacts with All Three Mammalian RAB6 Homologues